23S rRNA (adenine(2030)-N(6))-methyltransferase
Rhea reaction RHEA:43736

Enzyme classification: EC 2.1.1.266, 23S rRNA (adenine(2030)-N(6))-methyltransferase
Equation: adenosine(2030) in 23S rRNA + S-adenosyl-L-methionine = N(6)-methyladenosine(2030) in 23S rRNA + S-adenosyl-L-homocysteine + H(+)
Participants:
- adenosine(2030) in 23S rRNA: GENERIC:10668; reactive part AMP residue (CHEBI:74411, position 2030)
- S-adenosyl-L-methionine [S-adenosyl-L-methionine zwitterion]: CHEBI:59789; formula C15H23N6O5S, charge 1; SMILES C[S+](CC[C@H]([NH3+])C(=O)[O-])C[C@H]1O[C@@H](n2cnc3c(N)ncnc32)[C@H](O)[C@@H]1O
- N(6)-methyladenosine(2030) in 23S rRNA: GENERIC:10669; reactive part N(6)-methyladenosine 5'-phosphate residue (CHEBI:74449)
- S-adenosyl-L-homocysteine [S-adenosyl-L-homocysteine zwitterion]: CHEBI:57856; formula C14H20N6O5S, charge 0; SMILES Nc1ncnc2c1ncn2[C@@H]1O[C@H](CSCC[C@H]([NH3+])C(=O)[O-])[C@@H](O)[C@H]1O
- H(+) [hydron]: CHEBI:15378; formula H, charge 1; SMILES [H+]
Reaction SMILES (left to right): *O[C@H]1[C@@H](O)[C@H](N2C=NC3=C2N=CN=C3N)O[C@@H]1COP(*)(=O)[O-].C[S+](CC[C@H]([NH3+])C(=O)[O-])C[C@H]1O[C@@H](N2C=NC3=C2N=CN=C3N)[C@H](O)[C@@H]1O>>*O[C@H]1[C@@H](O)[C@H](N2C=NC3=C(NC)N=CN=C32)O[C@@H]1COP(*)(=O)[O-].NC1=NC=NC2=C1N=CN2[C@@H]1O[C@H](CSCC[C@H]([NH3+])C(=O)[O-])[C@@H](O)[C@H]1O.[H+]
Status: approved, chemically balanced.
Gene Ontology function: GO:0036307 23S rRNA (adenine(2030)-N(6))-methyltransferase activity
Cross-references: EcoCyc RXN0-6998; MetaCyc RXN0-6998
Specific form of: adenosine in rRNA + S-adenosyl-L-methionine = N(6)-methyladenosine in rRNA + S-adenosyl-L-homocysteine + H(+) (RHEA:58728)

Enzymes curated in Swiss-Prot (2 proteins, 2 organisms):
- Escherichia coli (strain K12): rlmJ, Ribosomal RNA large subunit methyltransferase J (P37634; experimental; PMID:22847818, PMID:23945937)
- Haemophilus influenzae (strain ATCC 51907 / DSM 11121 / KW20 / Rd): rlmJ, Ribosomal RNA large subunit methyltransferase J (P31777; by sequence model)

Literature: PMID:22847818
